Organism: Mus musculus

Ligands in cell-cell communication lists:
- Gdnf (Glial cell line-derived neurotrophic factor): listed by Cain 2020, OmniPath ligrecextra, Skelly 2018

Receptor: Slc44a5
Protein name: Choline transporter-like protein 5